nitrobenzene degradation I

3 reactions in ModelSEED biochemistry, ordered through shared intermediates.

1. (hydroxyamino)benzene hydroxymutase (rxn03684): o-Aminophenol <=> N-Hydroxyarylamine. EC 5.4.4.1
2. nitrosobenzene:NADP+ oxidoreductase (rxn03701): NADPH + H+ + Nitrobenzol => H2O + NADP + Nitrosobenzene. EC 1.7.1.-
3. hydroxylaminobenzene:NADP+ oxidoreductase (rxn03700): NADPH + H+ + Nitrosobenzene <=> NADP + N-Hydroxyarylamine. EC 1.7.1.-

Classes: Nitrobenzene Degradation; Nitroaromatic Compound Degradation; Aromatic Compound Degradation; Degradation/Utilization/Assimilation